Curated chemical-gene interactions, Comparative Toxicogenomics Database
Organism: Musca domestica

The compound results in increased activity of protein:
- HISCL1 (PMID 27139242)

Compound: Norepinephrine (MeSH D009638)
